# MCOLN2
Organism: Homo sapiens

Complexes listed under this subunit:
- MCOLN2 x2 [PDB; PDB:9eky, PDB:9el0, PDB:6hrs, PDB:6hrr, PDB:9ekx, PDB:9el1, PDB:9ekz, PDB:9ekw]